Target: FRRS1
Organism: Homo sapiens
Identifier: Q6ZNA5
Protein name: Ferric reductase 1

Regulation collected from pathway and interaction resources:
FOXP3 (Forkhead box protein P3) regulates transcription of FRRS1 [HTRIdb; PMID 20554955]

Intercellular roles and location: cell surface, transmembrane